olcegepant
Sus scrofa, Comparative Toxicogenomics Database, MeSH C406305

Interactions in context:
- olcegepant binds to and results in decreased activity of CALCA protein (PMID 17103145)
